# 9beta-pimara-7,15-diene,[reduced NADPH---hemoprotein reductase]:oxygen 19-oxidoreductase
KEGG reaction R09862

[Equation]
9beta-Pimara-7,15-diene + Oxygen + [Reduced NADPH---hemoprotein reductase] <=> 9beta-Pimara-7,15-dien-19-ol + [Oxidized NADPH---hemoprotein reductase] + H2O

[Compounds]
H2O (C00001, H2O)
Oxygen (C00007, O2)
[Reduced NADPH---hemoprotein reductase] (C03024)
[Oxidized NADPH---hemoprotein reductase] (C03161)
9beta-Pimara-7,15-diene (C18225, C20H32)
9beta-Pimara-7,15-dien-19-ol (C20147, C20H32O)

[Substrate-product pairs]
9beta-Pimara-7,15-diene / 9beta-Pimara-7,15-dien-19-ol (RC00257)

[Enzymes]
9beta-pimara-7,15-diene oxidase (EC 1.14.14.111)
Transferred to 1.14.14.111 (EC 1.14.13.144)

[Comment]
the first step of three-step reaction (see R09865, R09862+R09863+R09864)

[Cross-references]
RHEA: 31958
